BioModels MODEL2001300001: Banerjee2018 - Influence of Intracellular Delay on the Dynamics ofHepatitis C Virus

Organism: Homo sapiens
Publication: doi:10.1080/17513750903261281

Influence of Intracellular Delay on the Dynamics of Hepatitis C Virus Sandip Banerjee 1· Ram Keval 2
Abstract
In this paper, we present a delay induced model for hepatitis C virus incorporat-ing the healthy and infected hepatocytes as well as infectious and noninfectious virions. Themodel is mathematically analyzed and characterized, both for the steady states and the dynam-ical behavior of the model. It is shown that time delay does not affect the local asymptoticstability of the uninfected steady state. However, it can destabilize the endemic equilibrium,leading to Hopf bifurcation to periodic solutions with realistic data sets. The model is alsovalidated using 12 patient data obtained from the study, conducted at the University of SaoPaulo Hospital das clinicas

Compartments: compartment (size 1)

Species
- T: initial 1e+07
- I: initial 1e+07
- V_I: initial 1e+07
- V_NI: initial 1e+07

Reactions
1. Increase in target cell: (nothing) => T
   modifier: I (lowers the rate)
   rate = compartment * Function_for_increase_in_target_cell(s, r, T, I, T_max)
2. Decrease in target cell: T => (nothing)
   modifier: V_I (raises the rate)
   rate = compartment * Function_for_decrease_in_target_cell(d1, T, c, eta1, alpha, V_I)
3. Increase in infection in hepatocyte: (nothing) => I
   modifiers: V_I (raises the rate), T (raises the rate)
   rate = compartment * Function_for_increase_in_the_infection_of_hepatocyte(c, eta1, alpha, V_I, T)
4. Decrease in infection in hepatocyte: I => (nothing)
   rate = compartment * Function_for_decrease_in_infection_in_hepatocyte(d2, I)
5. increase in infectious virus concentration: (nothing) => V_I
   modifier: I (raises the rate)
   rate = compartment * Function_for_increase_in_infectious_virus_concentration(eta_r, eta1, beta, I)
6. Decrease in infectious virus concentration: V_I => (nothing)
   rate = compartment * Function_for_decrease_in_infectious_virus_concentration(d3, V_I)
7. Increase in non infectious virus concentration: (nothing) => V_NI
   modifier: I (raises the rate)
   rate = compartment * Function_for_increase_in_non_infectious_virus_concentration(eta_r, eta1, beta, I)
8. Decrease in non infectious virus concentration: V_NI => (nothing)
   rate = compartment * Function_for_decrease_in_non_infectious_virus_cocentration(d3, V_NI)

Functions
- Function_for_increase_in_target_cell(s, r, T, I, T_max) = s + r * T * (1 - (T + I) / T_max)
- Function_for_increase_in_infectious_virus_concentration(eta_r, eta1, beta, I) = (1 - (eta_r + eta1) / 2) * beta * I
- Function_for_decrease_in_target_cell(d1, T, c, eta1, alpha, V_I) = d1 * T + (1 - c * eta1) * alpha * V_I * T
- Function_for_increase_in_the_infection_of_hepatocyte(c, eta1, alpha, V_I, T) = (1 - c * eta1) * alpha * V_I * T
- Function_for_decrease_in_infectious_virus_concentration(d3, V_I) = d3 * V_I
- Function_for_decrease_in_non_infectious_virus_cocentration(d3, V_NI) = d3 * V_NI
- Function_for_increase_in_non_infectious_virus_concentration(eta_r, eta1, beta, I) = (eta_r + eta1) / 2 * beta * I
- Function_for_decrease_in_infection_in_hepatocyte(d2, I) = d2 * I

Parameters
s = 1; r = 2; T_max = 3.6e+07; alpha = 2.25e-07; beta = 2.9; d1 = 0.01; d2 = 1; d3 = 6; eta1 = 0.45; eta_r = 0.9; tau = 22; c = 0.81